RAB3GAP2 (Homo sapiens): relations recorded in Comparative Toxicogenomics Database
Gene-to-gene relations here were derived automatically, often by joining two papers through a shared chemical. They need not mean that one gene acts on the other.

RAB3GAP2 has its expression controlled by NOG [PMID 27188386].
RAB3GAP2 is affected by (-)-epigallocatechin 3-gallate [PMID 22079256]; 2,4,6-tribromophenol [PMID 31675489]; 2,4-dibromophenyl 2,4,6-tribromophenyl ether [PMID 31675489]; 3,3',5,5'-tetrabromobisphenol A [PMID 31675489]; 4,4'-sulfonyldiphenol [PMID 31601247]; Bisphenol B [PMID 34186270]; FR900359 [PMID 37730182]; N(alpha)-methyl-L-tryptophan [PMID 31054353]; Vitamin E [PMID 19244175]; aristolochic acid A [PMID 33212167]; benzo[a]pyrene diol epoxide I [PMID 19150397, 26238291]; bisphenol F [PMID 34186270]; caffeine [PMID 35688186]; cisplatin [PMID 27392435]; copper(II) sulfate [PMID 19549813]; crotonaldehyde [PMID 20471460]; cyclosporin A [PMID 20106945]; decabromodiphenyl ether [PMID 31675489]; dorsomorphin [PMID 27188386]; doxorubicin [PMID 29803840]; formaldehyde [PMID 20655997]; hydrogen peroxide [PMID 18951874]; ivermectin [PMID 32959892]; leflunomide [PMID 28988120]; paracetamol [PMID 21420995].
RAB3GAP2 is affected by potassium chromate [PMID 22079256]; sodium arsenite [PMID 30528433]; trichostatin A [PMID 24935251, 27188386]; valproic acid [PMID 23179753, 29154799].